NAD Biosynthesis in Saccharomyces cerevisiae
Subsystem of Herrgård2008_MetabolicNetwork_Yeast (BioModels MODEL0072364382), a genome-scale metabolic model of Saccharomyces cerevisiae. It holds 30 reactions.

- H2O + NAD+ ⇌ AMP + 2 H+ + NMN in the peroxisome. NAD diphosphatase, peroxisomal (EC 3.6.1.22), no gene assigned.
- ATP + NADH ⇌ ADP + H+ + NADPH in the cytoplasm. NADH kinase (EC 2.7.1.23), no gene assigned. PMID 15978040.
- ATP + NADH ⇌ ADP + H+ + NADPH in the mitochondrion. NADH kinase mitochondrial (EC 2.7.1.23), no gene assigned. PMID 15978040.
- ATP + NAD+ ⇌ ADP + H+ + NADP+ in the cytoplasm. NAD kinase (EC 2.7.1.23), no gene assigned. PMID 15978040.
- ATP + NAD+ ⇌ ADP + H+ + NADP+ in the mitochondrion. NAD kinase, mitochondrial (EC 2.7.1.86), no gene assigned. PMID 15978040.
- H2O + NAD+ ⇌ ADPribose + H+ + Nicotinamide in the cytoplasm. NAD nucleosidase, no gene assigned.
- H2O + Nicotinamide ⇌ Nicotinate + Ammonium in the cytoplasm. nicotinamidase (EC 3.5.1.19), no gene assigned.
- H+ + Nicotinate + 5-Phospho-alpha-D-ribose 1-diphosphate ⇌ Nicotinate D-ribonucleotide + Diphosphate in the cytoplasm. NAPRTase (EC 2.4.2.11), no gene assigned.
- ATP + H+ + Nicotinate D-ribonucleotide ⇌ Deamino-NAD+ + Diphosphate in the cytoplasm. nicotinate-nucleotide adenylyltransferase (EC 2.7.7.1), no gene assigned. PMID 15078171.
- ATP + Deamino-NAD+ + Ammonium ⇌ AMP + H+ + NAD+ + Diphosphate in the cytoplasm. NAD synthase (nh3) (EC 6.3.5.1), no gene assigned.
- ATP + H+ + Nicotinate D-ribonucleotide ⇌ Deamino-NAD+ + Diphosphate in the cytoplasm. nicotinate-nucleotide adenylyltransferase (EC 2.7.7.1), no gene assigned. PMID 15078171.
- 2 H+ + 5-Phospho-alpha-D-ribose 1-diphosphate + Quinolinate ⇌ CO2 + Nicotinate D-ribonucleotide + Diphosphate in the cytoplasm. nicotinate-nucleotide diphosphorylase (carboxylating) (EC 2.4.2.19), no gene assigned.
- S-Adenosyl-L-methionine + Nicotinamide ⇌ 1-Methylnicotinamide + S-Adenosyl-L-homocysteine in the cytoplasm. Nicotinamide N-methyltransferase (EC 2.1.1.1), no gene assigned. PMID 12736687.
- Phosphate + N-Ribosylnicotinamide ⇌ H+ + Nicotinamide + alpha-D-Ribose 1-phosphate in the cytoplasm. purine-nucleoside phosphorylase (EC 3.2.2.3), no gene assigned. PMID 17482543.
- H2O + NAD+ ⇌ ADPribose + H+ + Nicotinamide in the mitochondrion. NAD nucleosidase, mitochondrial, no gene assigned.
- H2O + Nicotinamide ⇌ Nicotinate + Ammonium in the mitochondrion. nicotinamidase,, mitochondrial (EC 3.5.1.19), no gene assigned.
- H+ + Nicotinate + 5-Phospho-alpha-D-ribose 1-diphosphate ⇌ Nicotinate D-ribonucleotide + Diphosphate in the mitochondrion. NAPRTase, mitochondrial (EC 2.4.2.11), no gene assigned.
- ATP + H+ + Nicotinate D-ribonucleotide ⇌ Deamino-NAD+ + Diphosphate in the mitochondrion. nicotinate-nucleotide adenylyltransferase, mitochondrial (EC 2.7.7.1), no gene assigned.
- 2 H+ + 5-Phospho-alpha-D-ribose 1-diphosphate + Quinolinate ⇌ CO2 + Nicotinate D-ribonucleotide + Diphosphate in the mitochondrion. nicotinate-nucleotide diphosphorylase (carboxylating), mitochondrial (EC 2.4.2.19), no gene assigned.
- H2O + NADP+ ⇌ NAD+ + Phosphate in the cytoplasm. NADP phosphatase, no gene assigned.
- H2O + NADP+ ⇌ NAD+ + Phosphate in the mitochondrion. NADP phosphatase, no gene assigned.
- ATP + Deamino-NAD+ + Ammonium ⇌ AMP + H+ + NAD+ + Diphosphate in the nucleus. NAD synthase (nh3), nuclear (EC 6.3.5.1), no gene assigned.
- ATP + H+ + NMN ⇌ NAD+ + Diphosphate in the nucleus. nicotinamide-nucleotide adenylyltransferase (EC 2.7.7.1), no gene assigned. PMID 11884393.
- Adenosine + Phosphate ⇌ Adenine + alpha-D-Ribose 1-phosphate in the mitochondrion. purine-nucleoside phosphorylase (Adenosine), mitochondrial (EC 2.4.2.1), no gene assigned.
- Guanosine + Phosphate ⇌ Guanine + alpha-D-Ribose 1-phosphate in the mitochondrion. purine-nucleoside phosphorylase (Guanosine), mitochondrial (EC 2.4.2.1), no gene assigned.
- ATP + N-Ribosylnicotinamide ⇌ ADP + H+ + NMN in the cytoplasm. ribosylnicotinamide kinase, no gene assigned. PMID 15137942.
- ATP + H+ + NMN ⇌ NAD+ + Diphosphate in the cytoplasm. nicotinamide-nucleotide adenylyltransferase (EC 2.7.7.1), no gene assigned.
- ATP + NADH ⇌ ADP + H+ + NADPH in the cytoplasm. NADH kinase, no gene assigned. PMID 15978040.
- ATP + NADH ⇌ ADP + H+ + NADPH in the mitochondrion. NADH kinase mitochondrial, no gene assigned. PMID 15978040.
- ATP + NAD+ ⇌ ADP + H+ + NADP+ in the cytoplasm. NAD kinase, no gene assigned. PMID 15978040.